Organism: Acidithiobacillus ferrooxidans (strain ATCC 53993 / BNL-5-31) (Leptospirillum ferrooxidans (ATCC 53993))

Sub-pathway: L-seryl-tRNA(Sec) from L-serine and tRNA(Sec)
Step 1 of 1: Serine--tRNA ligase, gene serS (Lferr_0550), UniProt B5EMC5, EC 6.1.1.11
  tRNA(Ser) + L-serine + ATP = L-seryl-tRNA(Ser) + AMP + diphosphate + H(+) [RHEA:12292]
  tRNA(Sec) + L-serine + ATP = L-seryl-tRNA(Sec) + AMP + diphosphate + H(+) [RHEA:42580]
  Location: Cytoplasm
  Function: Catalyzes the attachment of serine to tRNA(Ser). Is also able to aminoacylate tRNA(Sec) with serine, to form the misacylated tRNA L-seryl-tRNA(Sec), which will be further converted into selenocysteinyl-tRNA(Sec).
  Evidence for the pathway: by sequence model

Pathway: selenocysteinyl-tRNA(Sec) biosynthesis (aminoacyl-trna biosynthesis) in Acidithiobacillus ferrooxidans (strain ATCC 53993 / BNL-5-31) (Leptospirillum ferrooxidans (ATCC 53993)).
